Text mining of the figure suggests these Homo sapiens genes: CDKN2D, CDK9, CIB1, CCNE2, CDKN2C, RB1, CDKN2B, CDK20, CDKN1B, CDKN1A, CDK8, CDKN2A, EEF1E1, TP53, CDK19, CCND1, MAPK11, CCND3, MAPK13, MAPK12, CDKL4, MAPK10, E2F8, CDK17, CDK18, CDK12, CDK14, CDK15, CDKL5, CCNE1, E2F3, E2F7, E2F1, CDKL3, CDK16, MAPK8, CDK4, CDK5, CDK6, CDK7, CDKL1, CDKL2, CDK10, CDK13, CDKN1C, MLIP, E2F2, E2F4, CCND2, E2F5, CCNA2, CCNA1, MAPK1, MAPK9, E2F6, MAPK14, CDK2, CDK11B, MAPK3, CDK11A, CDK1, CDK3

Caption: The figure shows a schematic representation of major regulators RB1-mediated cell cycle regulation. RB1 is responsible of inactivation of E2F transcription factors involved the expression of proteins required for G1 to S transition. Phosphorylation (P) of RB1 results in release from E2F and activation of transcription. RB1 phosphorylation is positively regulated through induction of Cyclins and CKDs, such as RET-mediated increase of Cyclin D, and negatively regulated through activation of CDK inhibitory proteins, the CDKN2 and CDKN1 families.
Paper: Thyroid C-Cell Biology and Oncogenic Transformation. Gilbert J. Cote, et al. Recent Results Cancer Res. ;204:1-39. PMC5640981, F4
Pathway figure: Thyroid C-Cell Biology and Oncogenic Transformation
